Organism: Streptococcus pneumoniae (strain Taiwan19F-14)

Sub-pathway: D-glyceraldehyde 3-phosphate and acetaldehyde from 2-deoxy-alpha-D-ribose 1-phosphate
Step 1 of 2: Phosphopentomutase, gene deoB (SPT_1373), UniProt C1CS61, EC 5.4.2.7
  2-deoxy-alpha-D-ribose 1-phosphate = 2-deoxy-D-ribose 5-phosphate [RHEA:27658]
  alpha-D-ribose 1-phosphate = D-ribose 5-phosphate [RHEA:18793]
  Cofactors: Mn(2+)
  Location: Cytoplasm
  Function: Isomerase that catalyzes the conversion of deoxy-ribose 1-phosphate (dRib-1-P) and ribose 1-phosphate (Rib-1-P) to deoxy-ribose 5-phosphate (dRib-5-P) and ribose 5-phosphate (Rib-5-P), respectively.
  Evidence for the pathway: by sequence model
Step 2 of 2: Deoxyribose-phosphate aldolase, gene deoC (SPT_1360), UniProt C1CS48, EC 4.1.2.4
  2-deoxy-D-ribose 5-phosphate = D-glyceraldehyde 3-phosphate + acetaldehyde [RHEA:12821]
  Location: Cytoplasm
  Function: Catalyzes a reversible aldol reaction between acetaldehyde and D-glyceraldehyde 3-phosphate to generate 2-deoxy-D-ribose 5-phosphate.
  Evidence for the pathway: by sequence model

Pathway: 2-deoxy-D-ribose 1-phosphate degradation (carbohydrate degradation) in Streptococcus pneumoniae (strain Taiwan19F-14).
